Organism: Rhodopirellula baltica (strain DSM 10527 / NCIMB 13988 / SH1)

Member: UDP-3-O-acylglucosamine N-acyltransferase, gene lpxD (RB10539), UniProt Q7UEV1, EC 2.3.1.191
  a UDP-3-O-[(3R)-3-hydroxyacyl]-alpha-D-glucosamine + a (3R)-hydroxyacyl-[ACP] = a UDP-2-N,3-O-bis[(3R)-3-hydroxyacyl]-alpha-D-glucosamine + holo-[ACP] + H(+) [RHEA:53836]
  Function: Catalyzes the N-acylation of UDP-3-O-acylglucosamine using 3-hydroxyacyl-ACP as the acyl donor. Is involved in the biosynthesis of lipid A, a phosphorylated glycolipid that anchors the lipopolysaccharide to the outer membrane of the cell.
  Evidence for the pathway: by sequence model

Pathway: LPS lipid A biosynthesis (bacterial outer membrane biogenesis) in Rhodopirellula baltica (strain DSM 10527 / NCIMB 13988 / SH1).
